# NDN (necdin, MAGE family member)

Organism: Homo sapiens
Source: CollecTRI
Content: signed transcription factor to target gene interactions collected from curated and text-mined resources

Activated targets (1):
- MYC (MYC proto-oncogene, bHLH transcription factor): Pavlidis2021, SIGNOR; PMID 24349431, 26384308
